Category: Chemotaxis
Organism: Homo sapiens
Source: UniProt keyword, keyword

Members (96):
- ANOS1, AZU1, C3AR1, C5AR1, CCL1, CCL11, CCL13, CCL15, CCL16, CCL17, CCL18, CCL19, CCL2, CCL20, CCL21, CCL22, CCL23, CCL24, CCL25, CCL26, CCL28, CCL3, CCL3L1, CCL4, CCL4L1, CCL5, CCL7, CCL8, CCN1, CKLF, CMTM1, CMTM2, CMTM3, CMTM5, CMTM7, CMTM8, CREB3, CTSG, CX3CL1, CXCL10, CXCL11, CXCL12, CXCL13, CXCL14, CXCL16, CXCL17, CXCL2, CXCL3, CXCL6, CXCL8
- CXCR1, CXCR2, CXCR3, ECSCR, ENPP2, FLT1, FPR1, FPR2, FPR3, GPR15LG, HMGB1, HMGB2, HRG, IL16, LECT2, LGALS9, MOSPD2, MSMP, OR1D2, PARVA, PDGFRA, PDGFRB, PF4, PIK3C2G, PIK3CD, PIK3CG, PIP5K1C, PLA2G6, PLGRKT, PPBP, PTAFR, RARRES2, RIPOR2, RNASE2, ROBO1, ROBO2, ROBO3, S100A8, S100A9, S1PR1, SERPIND1, SLIT2, TYMP, XCL1, XCL2, ZNF580